GATA signaling pathway prediction model in Phoebe bournei in adapting to drought and cold stress
Genome-Wide Identification of GATA Family Genes in Phoebe bournei and Their Transcriptional Analysis under Abiotic Stresses. Ziyuan Yin, et al. Int J Mol Sci. 2023 Jun;24(12). PMC10298943, F11

GATA signaling pathway prediction model in Phoebe bournei in adapting to drought and cold stress. Drought stress causes plants to create hyperosmotic stress and causes Ca2+ to enter cells, both of which induce ABA to accumulate and drought-related genes to express in plants, which leads to stomatal closure, allowing plants to enhance drought tolerance. Under cold stress, plants boost endogenous jasmonate synthesis, activate COI1 receptors, and target JAZ proteins for breakdown and MYC release. MYC activates downstream cold response genes via the GATA protein to increase cold tolerance

Text mining of the figure suggests these Homo sapiens genes: APP, SUCLA2, CEBPZ, MYC, MTCO2P12
